Curated chemical-gene interactions, Comparative Toxicogenomics Database
Organism: Mus musculus

Effects on cell and tissue processes:
- the compound results in decreased positive regulation of viral life cycle, in Astrocytes, Cell Line, Tumor (PMID 28438630)

Compound: tylophorine (MeSH C004218)
